L-lysine biosynthesis via DAP pathway in Staphylococcus saprophyticus subsp. saprophyticus (strain ATCC 15305 / DSM 20229 / NCIMB 8711 / NCTC 7292 / S-41)

Class: Amino-acid biosynthesis

Sub-pathway: (S)-tetrahydrodipicolinate from L-aspartate
Step 3 of 4: 4-hydroxy-tetrahydrodipicolinate synthase, gene dapA (SSP1355), UniProt Q49XJ7, EC 4.3.3.7
  L-aspartate 4-semialdehyde + pyruvate = (2S,4S)-4-hydroxy-2,3,4,5-tetrahydrodipicolinate + H2O + H(+) [RHEA:34171]
  Location: Cytoplasm
  Evidence for the pathway: by sequence model
Step 4 of 4: 4-hydroxy-tetrahydrodipicolinate reductase, gene dapB (SSP1354), UniProt Q49XJ8, EC 1.17.1.8
  (S)-2,3,4,5-tetrahydrodipicolinate + NAD(+) + H2O = (2S,4S)-4-hydroxy-2,3,4,5-tetrahydrodipicolinate + NADH + H(+) [RHEA:35323]
  (S)-2,3,4,5-tetrahydrodipicolinate + NADP(+) + H2O = (2S,4S)-4-hydroxy-2,3,4,5-tetrahydrodipicolinate + NADPH + H(+) [RHEA:35331]
  Location: Cytoplasm
  Evidence for the pathway: by sequence model

Sub-pathway: LL-2,6-diaminopimelate from (S)-tetrahydrodipicolinate (acetylase route)
Step 1 of 3: 2,3,4,5-tetrahydropyridine-2,6-dicarboxylate N-acetyltransferase, gene dapH (SSP1353), UniProt Q49XJ9, EC 2.3.1.89
  (S)-2,3,4,5-tetrahydrodipicolinate + acetyl-CoA + H2O = L-2-acetamido-6-oxoheptanedioate + CoA [RHEA:13085]
  Evidence for the pathway: by sequence model
